# ANXA2
Organism: Homo sapiens
Protein name: Annexin A2

Ligands in cell-cell communication lists:
- LGALS3 (Galectin-3): listed by Cellinker (via LIANA), NicheNet v2
- Arachidonic acid: listed by MEBOCOST; metabolite receptor
- PLAT (Tissue-type plasminogen activator): listed by ConnectomeDB2025; inferred from the human pair; PMID 22677557
- PLG (Plasminogen): listed by ConnectomeDB2025; PMID 12724354
- S100A4 (Protein S100-A4): listed by ConnectomeDB2025; PMID 15788416, 28669632
- SLPI (Antileukoproteinase): listed by ConnectomeDB2025; PMID 15545357, 21641406